A mathematical model (Rattus norvegicus)

Compartments: Cell (size 1) GO:0005623

Species
- EGF: initial 0; fixed; InterPro IPR006209
- EGFR: initial 68190.2; UniProt Q9WTS1
- pEGFR: initial 0; UniProt Q9WTS1
- pEGFR_Akt: initial 0; UniProt Q9WTS1; UniProt Q63484 Akt3; KEGG C00562
- Akt: initial 0.043309; UniProt Q63484 Akt3
- pAkt: initial 0; UniProt Q63484 Akt3; KEGG C00562
- S6: initial 3.54317; UniProt P62755 Rps6
- pAkt_S6: initial 0; UniProt P62755 Rps6; UniProt Q63484 Akt3; KEGG C00562
- pS6: initial 0; UniProt P62755 Rps6; KEGG C00562
- pro_EGFR: initial 68190.2; fixed; UniProt Q9WTS1
- EGF_EGFR: initial 0; UniProt Q9WTS1; UniProt P07522 Egf

Reactions
1. EGF+EGFR (non-covalent binding): EGF + EGFR <=> EGF_EGFR
   rate = Cell * (k1 * EGF * EGFR - k2 * EGF_EGFR)
   with k1 = 0.00673816, k2 = 0.040749 per second
   GO:0005515, GO:0005154
2. pEGFR+Akt (non-covalent binding): pEGFR + Akt <=> pEGFR_Akt
   rate = Cell * (k1 * pEGFR * Akt - k2 * pEGFR_Akt)
   with k1 = 1.5543e-05 per conc per second, k2 = 0.00517473 per second
   GO:0005515
3. Akt_phosphorylation (phosphorylation): pEGFR_Akt => pEGFR + pAkt
   rate = Cell * k1 * pEGFR_Akt
   with k1 = 0.0305684 per second
   GO:0004672
4. pEGFR_degradation (degradation): pEGFR => (nothing)
   rate = Cell * k1 * pEGFR
   with k1 = 0.0997194 per second
   GO:0030163
5. pAkt+S6 (degradation): pAkt + S6 <=> pAkt_S6
   rate = Cell * (k1 * pAkt * S6 - k2 * pAkt_S6)
   with k1 = 2.10189e-06 per conc per second, k2 = 5.1794e-15 per second
   GO:0005515, Reactome REACT_12442
6. S6_phosphorylation (degradation): pAkt_S6 => pAkt + pS6
   rate = Cell * k1 * pAkt_S6
   with k1 = 0.00121498 per second
   GO:0004672
7. pAkt_dephospho (dephosphorylation): pAkt => Akt
   rate = Cell * k1 * pAkt
   with k1 = 0.0327962 per second
   GO:0004721
8. pS6_dephospho (dephosphorylation): pS6 => S6
   rate = Cell * k1 * pS6
   with k1 = 0.00113102 per second
   GO:0004721
9. EGFR_synthesis (translation): pro_EGFR => EGFR
   rate = Cell * EGFR_turnover * pro_EGFR
   GO:0010467
10. EGFR_phosphorylation (degradation): EGF_EGFR => pEGFR
   rate = Cell * k1 * EGF_EGFR
   with k1 = 0.0192391 per second
   GO:0004672
11. EGFR_degradation (degradation): EGFR => (nothing)
   rate = Cell * EGFR_turnover * EGFR
   GO:0030163

Rules and equations
- EGF = EGF_conc_step + {EGF_conc_impulse if time <= pulse_time; otherwise 0} + EGF_conc_ramp * time / ramp_time
- pEGFR_total = (pEGFR + pEGFR_Akt) * pEGFR_scaleFactor
- pAkt_total = (pAkt + pAkt_S6) * pAkt_scaleFactor
- pS6_total = pS6 * pS6_scaleFactor

Parameters
pEGFR_scaleFactor = 0.000181735 ng; pAkt_scaleFactor = 60.0588 ng; pS6_scaleFactor = 49886.2 ng; EGF_conc_step = 0 ng per ml; EGF_conc_impulse = 0 ng per ml; EGF_conc_ramp = 30 ng per ml; EGFR_turnover = 0.000106386 per second; pulse_time = 60 seconds; ramp_time = 3600 seconds

Initial assignments
- EGFR = pro_EGFR

This is Fujita2010_Akt_Signalling_EGF (BioModels BIOMD0000000262).

Organism: Rattus norvegicus
Publication: PMID 20664065
Annotated as: KEGG rno04012, Reactome REACT_12464.1, Reactome REACT_9417.3, GO:0007173, GO:0043491, GO:0071364

EGF dependent Akt pathway model
made by Kazuhiro A. Fujita.
This is the EGF dependent Akt pathway model described in:
Decoupling of receptor and downstream signals in the Akt pathway by its low-pass filter characteristics.
Fujita KA, Toyoshima Y, Uda S, Ozaki Y, Kubota H, and Kuroda S. Sci Signal. 2010 Jul 27;3(132):ra56. PMID: 20664065 ; DOI: 10.1126/scisignal.2000810
Abstract:
In cellular signal transduction, the information in an external stimulus is encoded in temporal patterns in the activities of signaling molecules; for example, pulses of a stimulus may produce an increasing response or may produce pulsatile responses in the signaling molecules. Here, we show how the Akt pathway, which is involved in cell growth, specifically transmits temporal information contained in upstream signals to downstream effectors. We modeled the epidermal growth factor (EGF)–dependent Akt pathway in PC12 cells on the basis of experimental results. We obtained counterintuitive results indicating that the sizes of the peak amplitudes of receptor and downstream effector phosphorylation were decoupled; weak, sustained EGF receptor (EGFR) phosphorylation, rather than strong, transient phosphorylation, strongly induced phosphorylation of the ribosomal protein S6, a molecule downstream of Akt. Using frequency response analysis, we found that a three-component Akt pathway exhibited the property of a low-pass filter and that this property could explain decoupling of the peak amplitudes of receptor phosphorylation and that of downstream effectors. Furthermore, we found that lapatinib, an EGFR inhibitor used as an anticancer drug, converted strong, transient Akt phosphorylation into weak, sustained Akt phosphorylation, and, because of the low-pass filter characteristics of the Akt pathway, this led to stronger S6 phosphorylation than occurred in the absence of the inhibitor. Thus, an EGFR inhibitor can potentially act as a downstream activator of some effectors.
The different versions of input, step, pulse and ramp, can be simulated using the parameters EGF_conc_pulse , EGF_conc_step and EGF_conc_ramp . Depending on which one is set unequal to 0, either a continous pulse with value EGF_conc_pulse , a 60 second step with EGF_conc_step or a signal increasing from 0 to EGF_conc_pulse over a time periode of 3600 seconds are used as input. In case more than one parameter are set to values greater than 0 these input profiles are added to each other. The pulse time and the time over which the ramp input increases can be set by pulse_time and ramp_time .